Rab18: innate immunity interactions
Curated in InnateDB. Organism: Mus musculus.

- Eed interacts with Rab18 (physical association). coimmunoprecipitation, stem cell, embryo, PMID 24457600; affinity chromatography technology, PMID 24457600